Octopamine
Cavia porcellus, Comparative Toxicogenomics Database, MeSH D009655

Octopamine results in increased activity of protein:
- ADRB3 (PMID 10344530)

Effects on cell and tissue processes:
- Octopamine results in increased lipid catabolic process, in Adipocytes, White (PMID 10344530)
